Automatic matches of the figure's words to Homo sapiens gene names (unchecked): GBP2, GBP1, GBP7, ATG4B, C3, TBK1, ATG5, SNAPIN, ATP7A, LRRK2, NOS2
Automatic matches of the figure's words to Mus musculus gene names (unchecked): Irgm1, Gbp2, Gbp7, Atg4b, Tbk1, Atg5, Snapin, Atp7a, Lrrk2, Nos2

Caption: Interferon (IFN)-inducible proteins are required for host resistance to intracellular bacteria, a Specific immunity-related GTPases (IRGs).guanylate-binding proteins (GBPs) and other GTPases translocate to compartmentalized bacteria in phagosomes or inclusion bodies. Here, different membrane regulatory complexes — IRGM1-snapin, GBP1-sequestosome 1 (SQSTM1) and GBP7–ATG4B — are assembled. These complexes initiate autophagic capture and SNARE-mediated fusion of the bacterial compartments with lysosomes,–. In addition, IRGM3-IRGA6 (or IRGB10) mediate vacuole disruption,,, and GBP7 (and possibly leucine-rich repeat kinase 2 (LRRK2)) help to assemble NADPH oxidase 2 (NOX2) on bacterial phagosomes, which mediates bacterial killing. Using this pathway, these GTPases can also deliver antimicrobial peptides (AMPs) to the autophagolysosome and, in the case of human IRGM, may instigate mitochondrial fission before autophagy. Other IFN-inducible components, such as natural resistance-associated macrophage protein 1 (N RAMP1), help to exclude Mn2+ and Fe2+ from the bacterial phagosome, while importing protons (H+) into this compartment. Nitric oxide synthase 2 (NOS2), which synthesizes NO, works in concert with NOX2, which produces reactive oxygen species such as superoxide (O2−)and hydrogen peroxide (H2O2), to produce compound intermediates like peroxynitrite (not shown) that are highly bactericidal. b An emerging signature for the recognition of some escaped bacteria in the cytosol is ubiquitylation (eithersingle or multiple modifications with monoubiquitin and/or polyubiquitin chains) (see REF. ). SQSTM1, NDP52 and optineurin bind to ubiquitylated bacteria to initiate innate immune signalling and to recruit the autophagic machinery via LC3 family members. In addition, GBP1 and GBP2 polymerize around cytosolic bacteria in a ubiquitin-independent process that may recruit specific antimicrobial partners, while galectin 3 and galectin 8 bind to exposed glycans on the bacteria and, in the case of galectin 8, recruit NDP52 and downstream autophagic effectors. SQSTM1 also activates a second antibacterial pathway involving diacylglycerol(DAG)and protein kinase Cδ(PKCδ)to induce NOX2 complex assembly. Dashed lines indicate possible routes and consequences. Ptdlns(4,B)P2, phosphatidylinositol-4,B-bisphosphate; Ptdlns(3,4,B)P3,phosphatidylinositol-3,4,B-trisphosphate;TBK1,TANK-binding kinase 1.
Paper: Interferon-inducible effector mechanisms in cell-autonomous immunity. John D. MacMicking. Nat Rev Immunol. ;12(5):367-382. PMC4150610, F2
Pathway figure: Interferon-inducible effector mechanisms in cell-autonomous immunity
